OTULIN
Organism: Homo sapiens
Identifier: Q96BN8
Protein name: Ubiquitin thioesterase otulin

Regulation collected from pathway and interaction resources:
ABL1 (Tyrosine-protein kinase ABL1) acts on OTULIN [PhosphoSite, Sparser; PMID 24726323, 24726327, 32770022]
AR (Androgen receptor) regulates transcription of OTULIN [HTRIdb; PMID 20610535]
FOXP3 (Forkhead box protein P3) regulates transcription of OTULIN [HTRIdb; PMID 20554955]
Phosphorylation at Tyr56 by ABL1 [PhosphoSite, Sparser; PMID 32770022]
Binding partners, no direction known: DAZAP2 [HuRI, IntAct; PMID 25416956, 32296183]; DVL2 [HPRD, SPIKE; PMID 16189514, 17145710]; RNF31 [BioGRID, ELM, HINT, InnateDB, LMPID, Lit-BM-17; PMID 34545182, 24726323, 24726327, 27591049, 28244869, 24461064, 23708998, 26670046, 28189684]

Intercellular roles and location: intracellular, receptor